RFWD3 mutation
KEGG variant 55159v1, Homo sapiens
Type: Loss of function
Gene: RFWD3  ring finger and WD repeat domain 3

## Variations
  mutations; OmimVar: 614151

## Networks
  Interstrand crosslink repair (nt06508)

## Diseases
  Fanconi anemia (H00238)

## References
  Knies K et al. Biallelic mutations in the ubiquitin ligase RFWD3 cause Fanconi anemia. J Clin Invest 127:3013-3027 (2017) PMID:28691929
